Map: WNT signaling (cancer)
KEGG network variation map nt06215, Homo sapiens
Category: Disease view; Cancer signaling

## Members
Wnt signaling pathway (N00056): WNT -> (FZD+LRP5/6) -> (DVL+FRAT) -| (GSK3B+AXIN+APC) -| CTNNB1 -> TCF/LEF => (MYC,CCND1)
FZD7-overexpression to Wnt signaling pathway (N00059): WNT -> (FZD7*+LRP5/6) -> (DVL+FRAT) -| (GSK3B+AXIN+APC) -| CTNNB1 -> TCF/LEF => (MYC,CCND1)
LRP6-overexpression to Wnt signaling pathway (N00060): WNT -> (FZD+LRP6*) -> (DVL+FRAT) -| (GSK3B+AXIN+APC) -| CTNNB1 -> TCF/LEF => (MYC,CCND1)
KSHV LANA to Wnt signaling pathway (N00175): LANA -| GSK3B -| CTNNB1 -> TCF/LEF => CCND1
Mutation-inactivated AXIN to Wnt signaling pathway (N00242): (GSK3B+APC) // AXIN* // CTNNB1 -> TCF/LEF => (MYC,CCND1)
Mutation-inactivated APC to Wnt signaling pathway (N00057): (GSK3B+AXIN) // APC* // CTNNB1 -> TCF/LEF => (BIRC5,MYC,CCND1)
Mutation-activated CTNNB1 to Wnt signaling pathway (N00058): (GSK3B+AXIN+APC) // CTNNB1* -> TCF/LEF => (BIRC5,MYC,CCND1)
CDH1-reduced expression to beta-catenin signaling pathway (N00061): CDH1* // CTNNB1 -> TCF/LEF => (MYC,CCND1)
Loss of CDH1 to beta-catenin signaling pathway (N00257): CDH1* // CTNNB1 -> TCF/LEF => (MYC,CCND1)
Mutation-inactivated CDH1 to beta-catenin signaling pathway (N00258): CDH1* // CTNNB1 -> TCF/LEF => (MYC,CCND1)
